Automatic matches of the figure's words to Homo sapiens gene names (unchecked): SMAD2, SMAD4, CDC25A, CDK2, CCND1, CDK4

Caption: Mechanisms of cell cycle arrest by transforming growth factor (TGF)-β and their deregulation in cancer. TGF-β receptor activation leads to Smad2 phosphorylation. Phosphorylated Smad2 then binds Smad4 and the Smad2-Smad4 complex translocates to the nucleus to modulate transcription. Although p15 and p21 genes are induced and c-myc and Cdc25A repressed by TGF-β, these may not be direct effects of Smad2-Smad4 action (dotted lines). TGF-β inhibits G1 cyclin-cyclin-dependent kinases (cdks) by increasing p15 binding to cdk4 and cdk6 and by increasing p27 (+/-p21) binding to cyclin E-cdk2, thereby inhibiting retinoblastoma protein (pRb) phosphorylation. *Components of the TGF-β effector pathway that are mutated and/or functionally inactivated in human cancers; **molecules whose activation or overexpression may contribute to TGF-β arrest resistance.
Paper: Transforming growth factor-β and breast cancer: Cell cycle arrest by transforming growth factor-β and its disruption in cancer. Jeffrey Donovan, et al. Breast Cancer Res. 2000;2(2):116-124. PMC139433, Figure 2
Pathway figure: Cell cycle arrest by transforming growth factor (TGF)B and their deregulation in cancer
